Curated chemical-gene interactions, Comparative Toxicogenomics Database
Organism: Homo sapiens

The compound results in decreased activity of protein:
- ALOX5 (PMID 2849922)

Interactions in context:
- [the compound results in decreased activity of ALOX5 protein] which results in decreased chemical synthesis of Leukotriene B4 (PMID 2849922)
- [the compound results in decreased activity of ALOX5 protein] which results in increased abundance of 15-hydroxy-5,8,11,13-eicosatetraenoic acid (PMID 2849922)

Compound: RS 43179 (MeSH C045954)
